Gsn: innate immunity interactions
Curated in InnateDB. Organism: Mus musculus.

Eed interacts with Gsn (physical association). coimmunoprecipitation, stem cell, embryo, PMID 24457600; affinity chromatography technology, PMID 24457600